Equation: L-lysine(out) + ATP + H2O = L-lysine(in) + ADP + phosphate + H(+)
Participants:
- L-lysine [L-lysinium(1+)] (outside): CHEBI:32551; formula C6H15N2O2, charge 1; SMILES [NH3+]CCCC[C@H]([NH3+])C(=O)[O-]
- ATP [ATP(4−)]: CHEBI:30616; formula C10H12N5O13P3, charge -4; SMILES Nc1ncnc2c1ncn2[C@@H]1O[C@H](COP(=O)([O-])OP(=O)([O-])OP(=O)([O-])[O-])[C@@H](O)[C@H]1O
- H2O [water]: CHEBI:15377; formula H2O, charge 0; SMILES O
- L-lysine [L-lysinium(1+)] (inside): CHEBI:32551; formula C6H15N2O2, charge 1; SMILES [NH3+]CCCC[C@H]([NH3+])C(=O)[O-]
- ADP [ADP(3−)]: CHEBI:456216; formula C10H12N5O10P2, charge -3; SMILES Nc1ncnc2c1ncn2[C@@H]1O[C@H](COP(=O)([O-])OP(=O)([O-])[O-])[C@@H](O)[C@H]1O
- phosphate [hydrogenphosphate]: CHEBI:43474; formula HO4P, charge -2; SMILES O=P([O-])([O-])O
- H(+) [hydron]: CHEBI:15378; formula H, charge 1; SMILES [H+]
Reaction SMILES (left to right): [NH3+]CCCC[C@H]([NH3+])C(=O)[O-].NC1=NC=NC2=C1N=CN2[C@@H]1O[C@H](COP(=O)([O-])OP(=O)([O-])OP(=O)([O-])[O-])[C@@H](O)[C@H]1O.[H]O[H]>>[NH3+]CCCC[C@H]([NH3+])C(=O)[O-].NC1=NC=NC2=C1N=CN2[C@@H]1O[C@H](COP(=O)([O-])OP(=O)([O-])[O-])[C@@H](O)[C@H]1O.O=P([O-])([O-])O.[H+]
Status: approved, transport across a membrane, chemically balanced.
Specific form of: a polar amino acid(out) + ATP + H2O = a polar amino acid(in) + ADP + phosphate + H(+) (RHEA:14673)

Enzymes curated in Swiss-Prot (2 proteins, 2 organisms):
- Escherichia coli (strain K12): hisP (P07109; physiological direction left-to-right; by similarity)
- Salmonella typhimurium (strain LT2 / SGSC1412 / ATCC 700720): hisP (P02915; physiological direction left-to-right; curator inference; PMID:24021237)

Enzyme classification: EC 7.4.2.1, ABC-type polar-amino-acid transporter
Gene Ontology function: GO:0015426 ATPase-coupled polar amino acid-transporter activity
Cross-references: EcoCyc ABC-3-RXN; MetaCyc ABC-3-RXN
Rhea entry RHEA:29887.
